Early-life wheeze trajectory phenotypes and mechanisms
Heterogeneity and molecular mechanisms of early-life wheeze. Conglin Liu, et al. J Allergy Clin Immunol. 2025 Sep;156(3). PMC12703831, F1

Early-life wheeze trajectory phenotypes and mechanisms.Four phenotypes are identified, including infrequent, transient, late-onset, and persistent. Compared to the infrequent wheeze trajectory phenotype: the persistent wheeze trajectory phenotype has an upregulation of the mast cell activation pathway, type-2 inflammation, and ciliated epithelial function; the late-onset wheeze trajectory phenotype has a downregulation of glucose metabolism and insulin signaling pathways; and the transient wheeze trajectory phenotype has an upregulation of the interferon signaling pathway

Text mining of the figure suggests these Homo sapiens genes: PDC, PNKD, IFNA1, IFNK, IFNW1, IFNA2, IFNA4, IFNA5, IFNA6, IFNA7, IFNA8, IFNA10, IFNA13, IFNA14, IFNA16, IFNA17, IFNA21, IFNB1, SPACA9, SPG21, IL4, IL5, IL13
